Rac3-mediated mechanisms in cancer
The Rac3 GTPase in Neuronal Development, Neurodevelopmental Disorders, and Cancer. Ivan de Curtis. Cells. 2019 Sep;8(9):1063. PMC6770886, F2

Rac3-mediated mechanisms in cancer. (A) Rac3-dependent aggressiveness depends on a pathway including Rac3, ERK2/mitogen-activated protein kinase 1 (MAPK1), and nuclear factor-κB (NF-κB) []. (B) Vav2 activates Rac3 at invadopodia to promote invasion []. (C) Model of cell signaling centering on Rac3. Rac3 contributes to balancing adhesion and extracellular matrix (ECM) degradation at invadopodia [].

Possible Homo sapiens genes, matched automatically to the figure's text: RAC3, VAV2, CIB1, GIT1, SHD, ARF6
